Curated chemical-gene interactions, Comparative Toxicogenomics Database
Organism: Homo sapiens

The compound results in decreased expression of mRNA:
- AKT1, ALDH3A1, BCL2L1, CCND1, EGFR, ICAM1, PLAU (PMID 29158255)

The compound results in increased activity of protein:
- MMP7, MMP9 (PMID 21454668)
- AKT1 (PMID 23845594)

The compound results in increased cleavage of protein:
- CASP8, CASP9, PARP1 (PMID 29158255)

The compound results in increased expression of mRNA:
- CDKN1A (PMID 29158255)
- HMOX1 (PMID 23845594)

The compound results in increased expression of protein:
- CDKN1A (PMID 29158255)
- HMOX1 (PMID 23845594)

The compound results in decreased expression of protein:
- CCND1 (PMID 29158255)

The compound analog results in increased expression of protein:
- HOX1 (PMID 23878198)

The compound results in increased alkylation of protein:
- IKBKB (PMID 29158255)

Interactions in context:
- ABCC1 protein results in increased export of the compound metabolite (PMID 29158255)
- [Glutathione binds to the compound] promotes the reaction [ABCC1 protein results in increased export of the compound metabolite] (PMID 29158255)
- [Probenecid results in decreased activity of ABCC1 protein] which results in decreased export of the compound metabolite (PMID 29158255)
- Probenecid promotes the reaction [the compound results in decreased expression of CCND1 protein] (PMID 29158255)
- Probenecid promotes the reaction [the compound results in increased expression of CDKN1A protein] (PMID 29158255)
- the compound inhibits the reaction [TNF protein results in increased expression of CHUK protein modified form] (PMID 29158255)
- pyrazolanthrone inhibits the reaction [the compound results in increased expression of HMOX1 protein] (PMID 23845594)
- SB 203580 inhibits the reaction [the compound results in increased expression of HMOX1 protein] (PMID 23845594)
- Wortmannin inhibits the reaction [the compound results in increased expression of HMOX1 protein] (PMID 23845594)
- PTGR1 protein inhibits the reaction [the compound analog results in increased expression of HOX1 protein] (PMID 23878198)
- the compound inhibits the reaction [TNF protein results in increased expression of ICAM1 mRNA] (PMID 29158255)
- the compound inhibits the reaction [TNF protein results in increased phosphorylation of IKBKB protein] (PMID 29158255)
- the compound results in increased activity of and results in increased phosphorylation of MAPK1 protein (PMID 23845594)
- the compound results in increased activity of and results in increased phosphorylation of MAPK3 protein (PMID 23845594)
- the compound inhibits the reaction [Tetradecanoylphorbol Acetate results in increased expression of MMP9 mRNA] (PMID 21454668)
- the compound inhibits the reaction [Tetradecanoylphorbol Acetate results in increased secretion of MMP9 protein] (PMID 21454668)
- 2-chloro-5-nitrobenzanilide inhibits the reaction [the compound inhibits the reaction [Tetradecanoylphorbol Acetate results in increased secretion of MMP9 protein]] (PMID 21454668)
- the compound inhibits the reaction [TNF protein results in increased phosphorylation of and results in increased degradation of NFKBIA protein] (PMID 29158255)
- Probenecid promotes the reaction [the compound results in increased cleavage of PARP1 protein] (PMID 29158255)
- the compound inhibits the reaction [TNF protein results in increased expression of PLAU mRNA] (PMID 29158255)
- PTGR1 protein results in increased reduction of the compound analog (PMID 23878198)
- the compound results in increased alkylation of and affects the ubiquitination of and results in increased degradation of RELA protein (PMID 29158255)

Effects on cell and tissue processes:
- the compound results in increased glutathione metabolic process, in Mammary Glands, Human, Cell Line, Tumor (PMID 29158255)
- [the compound results in increased glutathione metabolic process] which results in decreased abundance of Glutathione, in Mammary Glands, Human, Cell Line, Tumor (PMID 29158255)
- [the compound results in increased glutathione metabolic process] which results in increased abundance of Glutathione Disulfide, in Mammary Glands, Human, Cell Line, Tumor (PMID 29158255)
- the compound results in increased negative regulation of cell migration, in Mammary Glands, Human, Cell Line, Tumor (PMID 29158255)
- the compound results in increased negative regulation of cell population proliferation, in Mammary Glands, Human, Cell Line, Tumor (PMID 29158255)
- Probenecid promotes the reaction [the compound results in increased negative regulation of cell population proliferation], in Mammary Glands, Human, Epithelial Cells, Cell Line (PMID 29158255)
- the compound results in increased negative regulation of mitotic cell cycle, in Mammary Glands, Human, Cell Line, Tumor (PMID 29158255)
- the compound inhibits the reaction [TNF protein results in increased positive regulation of cell population proliferation], in Mammary Glands, Human, Cell Line, Tumor (PMID 29158255)
- the compound inhibits the reaction [TNF protein results in increased positive regulation of NF-kappaB transcription factor activity], in Mammary Glands, Human, Cell Line, Tumor (PMID 29158255)

Compound: 10-nitro-oleic acid (MeSH C521487)
